Regulon: resD regulon
Species: Bacillus subtilis 168
Database: CoryneRegNet 7
Regulator gene: BSU_23120, two-component response regulator (ResD / ResE)

Targets (10):
Operon starting at BSU_38760
  - cydA (BSU_38760), cytochrome bb' ubiquinol oxidase (subunit I): site GCCGACATAAATAAGCAACAAAATAGACAAAAATCCGTCACATAGTGCGG, experimental (DBTBS), PMID 17322317
Operon starting at BSU_37320
  - fnr (BSU_37310), transcriptional regulator of anaerobic metabolism (FNR/CAP family): site CATTCACAAGATTGTTAG, experimental (DBTBS), PMID 8682783, 11222591
Operon starting at BSU_22560
  - qcrA (BSU_22560), menaquinol:cytochrome c oxidoreductase (iron-sulfur subunit): experimental (DBTBS), PMID 8631715
- hemZ (BSU_09840), coproporphyrinogen III oxidase: experimental (DBTBS), PMID 10498703
- ctaA (BSU_14870), heme-A synthase: site GCAGCAGTATGTTAAGAAGGTGAATATTGTATGAATAAAGCATTA and TACATTTTCCAGAAGCCGTCATTCTATTATATTTTTGTGAACAAAAGGCTCTG, experimental (DBTBS), PMID 11325953, 10972837, 8631715
Operon starting at BSU_14880
  - ctaB (BSU_14880), protoheme IX farnesyltransferase 2: site TTGGTAAAATTCATAAAAAGTTCACAAATAA, experimental (DBTBS), PMID 9829923, 10972837
Operon starting at BSU_03320
  - nasD (BSU_03300), assimilatory nitrite reductase subunit: site TAAAATTTTTAGAACTTTTCGTATATTTTGTTACATTTTATAAC, experimental (DBTBS), PMID 9765565, 11222591
Operon starting at BSU_29110
  - phoP (BSU_29110), two-component response regulator: experimental (DBTBS), PMID 8830275
Operon starting at BSU_23150
  - resA (BSU_23150), extracytoplasmic thioredoxin involved in cytochrome c maturation (lipoprotein): experimental (DBTBS), PMID 8631715, 11222591
Operon starting at BSU_37350
  - sboA (BSU_37350), subtilosin A: experimental (DBTBS), PMID 10809710, 11222591
